A compound

Properties
Formula: C16H31NO9S3
Exact mass: 477.1161
Mol weight: 477.62

Reactions
3'-Phosphoadenylyl sulfate + 8-Methylthiooctyl-desulfoglucosinolate <=> Adenosine 3',5'-bisphosphate + this compound (R11888, EC 2.8.2.38)

Pathways
2-Oxocarboxylic acid metabolism (map01210)

Classification
Glycosides > S-glycosides

Name of this compound: 8-Methylthiooctyl glucosinolate
KEGG compound C17254

Cross-references
PubChem: 96023661
NIKKAJI: J2.806.251F
